Adgrb2 (MGI:MGI:2451244)
Organism: Mus musculus
Type: Gene Ontology causal activity model

Annotated activities:
- Adgrb2 acts causally upstream of or within peripheral nervous system development [direct assay: PMID 12218411]